RHEA:76935: 2-methylpropan-1-amine + NAD(+) + H2O = 2-methylpropanal + NH4(+) + NADH + H(+)

Left side:
- 2-methylpropan-1-amine [2-methylpropanaminium]: CHEBI:57601; formula C4H12N, charge 1; SMILES CC(C)C[NH3+]
- NAD(+) [NAD(1−)]: CHEBI:57540; formula C21H26N7O14P2, charge -1; SMILES NC(=O)c1ccc[n+]([C@@H]2O[C@H](COP(=O)([O-])OP(=O)([O-])OC[C@H]3O[C@@H](n4cnc5c(N)ncnc54)[C@H](O)[C@@H]3O)[C@@H](O)[C@H]2O)c1
- H2O [water]: CHEBI:15377; formula H2O, charge 0; SMILES O
Right side:
- 2-methylpropanal [isobutyraldehyde]: CHEBI:48943; formula C4H8O, charge 0; SMILES CC(C)C=O
- NH4(+) [ammonium]: CHEBI:28938; formula H4N, charge 1; SMILES [NH4+]
- NADH [NADH(2−)]: CHEBI:57945; formula C21H27N7O14P2, charge -2; SMILES NC(=O)C1=CN([C@@H]2O[C@H](COP(=O)([O-])OP(=O)([O-])OC[C@H]3O[C@@H](n4cnc5c(N)ncnc54)[C@H](O)[C@@H]3O)[C@@H](O)[C@H]2O)C=CC1
- H(+) [hydron]: CHEBI:15378; formula H, charge 1; SMILES [H+]
Reaction SMILES (left to right): CC(C)C[NH3+].NC(=O)C1=CC=C[N+]([C@@H]2O[C@H](COP(=O)([O-])OP(=O)([O-])OC[C@H]3O[C@@H](N4C=NC5=C4N=CN=C5N)[C@H](O)[C@@H]3O)[C@@H](O)[C@H]2O)=C1.[H]O[H]>>[H]C(=O)C(C)C.[H][N+]([H])([H])[H].NC(=O)C1=CN([C@@H]2O[C@H](COP(=O)([O-])OP(=O)([O-])OC[C@H]3O[C@@H](N4C=NC5=C4N=CN=C5N)[C@H](O)[C@@H]3O)[C@@H](O)[C@H]2O)C=CC1.[H+]
Status: approved, chemically balanced.
Comment: Published in: Mayol, O., Bastard, K., Beloti, L., Frese, A., Turkenburg, J.P., Petit, J.L., Mariage, A., Debard, A., Pellouin, V., Perret, A., de Berardinis, V., Zaparucha, A., Grogan, G. and Vergne-Vaxelaire, C. A family of native amine dehydrogenases for the asymmetric reductive amination of ketones. Nature Catalysis 2 (2019) 324–333. DOI:10.1038/s41929-019-0249-z
Specific form of: a secondary alkyl amine + NAD(+) + H2O = a ketone + NH4(+) + NADH + H(+) (RHEA:74175)
